Possible Homo sapiens genes, matched automatically to the figure's text: EBI3, TYK2, JAK1, STAT4, IL12RB2

Caption: The potential working model of IL-35 immunepathogenesis in chronic HBV infection. The mechanisms of IL-35 mediated immune-suppressive regulation in CHB may be linked to both upstream and downstream pathways. When HBV escaped the host immune system, it would trigger the release of HBV related protein especially HBx, which subsequently activated ERK/AP-1 and IκB/NF-κB signaling pathway to up-regulate IL-35 expression. The increase of IL-35 would bind to IL-12Rβ2/gp130 heterodimers receptors, yielding the formation of a tetramer. After combining to JAK1 and TYK2 kinases, the tetramer was be phosphorylated and eventually activated STAT1/STAT4 pathways by phosphorylation of their transcription factor, which tailed the HBV-specific CTLs into a state of exhaustion. The decrease of number and function of CTLs would further induce the development of chronic HBV infection. The immunological roles of IL-35 were closely related to the etiology of CHB.
Paper: IL-35: A Novel Immunomodulator in Hepatitis B Virus-Related Liver Diseases. Xuefen Li, et al. Front Cell Dev Biol. 2021;9:614847. PMC7990793, F4
Pathway figure: Potential working model of IL-35 immunepathogenesis in chronic HBV infection
